Regulon: GalR regulon
Species: Photobacterium profundum SS9
Database: RegPrecise 3
Biological process: Galactose utilization
Effector: Galactose
Regulator family: LacI
Regulator locus tag: PBPRA2078
Regulog: GalR - Vibrionales
Regulator type: Transcription factor
Regulation mode: repressor
Size: 8 genes in 3 operons
Method: comparative genomics reconstruction; positions are relative to the first gene's start codon

Regulated operons:
- galR. Site: TACTGATAACGATTACAAAA at -152 (score 5). Genes: galR (PBPRA2078): Transcriptional regulator for galactose and lactose utilization, LacI family.
- mglB-mglA-mglC. Site: TTGGGGGAACGTTTACATTA at -154 (score 5). Genes: mglB (PBPRB1872): Galactose/methyl galactoside ABC transport system, D-galactose-binding periplasmic protein MglB (TC 3.A.1.2.3); mglA (PBPRB1871): Galactose/methyl galactoside ABC transport system, ATP-binding protein MglA (EC 3.6.3.17); mglC (PBPRB1870): Galactose/methyl galactoside ABC transport system, permease protein MglC (TC 3.A.1.2.3).
- galE-galT-galK-galM. Site: TCGTGGAAACGTTTACACAA at -105 (score 6). Genes: galE (PBPRA2082): UDP-glucose 4-epimerase (EC 5.1.3.2); galT (PBPRA2081): Galactose-1-phosphate uridylyltransferase (EC 2.7.7.12); galK (PBPRA2080): Galactokinase (EC 2.7.1.6); galM (PBPRA2079): Aldose 1-epimerase (EC 5.1.3.3).
